A drug

## Properties
Formula: C11H20O2
Exact mass: 184.1463
Mol weight: 184.27

## Efficacy
Antifungal

Name of this drug: Undecylenic acid (JAN/USP)
KEGG drug D02159
Also called: Cruex (TN)

## Classification
Anatomical Therapeutic Chemical (ATC) classification > D DERMATOLOGICALS > D01 ANTIFUNGALS FOR DERMATOLOGICAL USE > D01A ANTIFUNGALS FOR TOPICAL USE > D01AE Other antifungals for topical use > D01AE04 Undecylenic acid
Classification of Japanese OTC drugs > Agents for integumentary system > 58 Ringworm drugs
Risk category of Japanese OTC drugs > Third-class OTC drugs > Inorganic and organic chemicals > Undecylenic acid

## Comment
Same as: C13910
ATC code: D01AE04
Chemical structure group: DG00373

## Cross-references
CAS: 112-38-9
PubChem: 7849220
LigandBox: D02159
NIKKAJI: J5.125J
